An enzyme class
Reactions measured:
- H2O + 4-Nitrophenyl phosphate <-> Phosphate + p-Nitrophenol
- H2O + [Pyruvate dehydrogenase (lipoamide)] phosphate <-> Phosphate + [Pyruvate dehydrogenase (lipoamide)]

EC 3.1.3.43, [pyruvate dehydrogenase (acetyl-transferring)]-phosphatase (SABIO-RK enzyme)
Other names: [pyruvate dehydrogenase (acetyl-transferring)]-phosphate phosphohydrolase; pyruvate dehydrogenase phosphatase; phosphopyruvate dehydrogenase phosphatase; [pyruvate dehydrogenase (lipoamide)]-phosphatase; [pyruvate dehydrogenase (lipoamide)]-phosphate phosphohydrolase
Class: Hydrolases > Acting on ester bonds > Phosphoric monoester hydrolases